Organism: Bos taurus
Type: enzyme
General function: Carbohydrate transport and metabolism

Associated metabolites
D-Glucose

Protein: Solute carrier family 2 (Facilitated glucose transporter), member 1 (gene SLC2A1, UniProt A1L519, BMDBP02148)